1-octadecanoyl-sn-glycerol 3-phosphate (cpd15329) in ModelSEED biochemistry

formula C21H41O7P, charge -2, mass 437.0; SMILES CCCCCCCCCCCCCCCCCC(=O)OC[C@@H](O)COP(=O)([O-])[O-]; InChIKey LAYXSTYJRSVXIH-HXUWFJFHSA-L

Synonyms: (2R)-2-hydroxy-3-(octadecanoyloxy)propyl phosphate; (2R)-2-hydroxy-3-(stearoyloxy)propyl phosphate; 1-octadecanoyl-sn-glycero-3-phosphate; 1-octadecanoyl-sn-glycero-3-phosphate(2-); 1-stearoyl-sn-glycerol 3-phosphate; 1-stearoylglycerol 3-phosphate

MetaCyc CPD0-2113; ChEBI 74565; BiGG 1odecg3p

Formed in:
- H+ + Glycerol-3-phosphate + Octadecanoyl-ACP <=> ACP + 1-octadecanoyl-sn-glycerol 3-phosphate (rxn08551, EC 2.3.1.15)
- H2O + 1,2-dioctadecanoyl-sn-glycerol 3-phosphate <=> 2 H+ + ocdca + 1-octadecanoyl-sn-glycerol 3-phosphate (rxn09149, EC 3.1.1.4)
- Glycerol-3-phosphate + strcoa <=> CoA + 1-octadecanoyl-sn-glycerol 3-phosphate (rxn10204, EC 2.3.1.15)
- H2O [inside] + ATP [inside] + 1-octadecanoyl-sn-glycerol 3-phosphate [inside] => ADP [inside] + Phosphate [inside] + H+ [inside] + 1-octadecanoyl-sn-glycerol 3-phosphate [outside] (rxn18345, EC 3.6.3.1)
- Glycerol-3-phosphate + octadecanoyl-CoA <=> CoA + 1-octadecanoyl-sn-glycerol 3-phosphate (rxn34958)
- H+ + Glycerol-3-phosphate + Stearoyl-[acyl-carrier protein] <=> ACP + 1-octadecanoyl-sn-glycerol 3-phosphate (rxn34959)
- 1,2-Diacyl-sn-glycerol (1-hexadecanoyl,2-(11Z)-octadecenoyl, 16:0/18:1(11Z)) + 1-octadecanoyl,2-(9Z)-octadecenoyl-sn-glycerol 3-phosphate <=> 1-octadecanoyl-sn-glycerol 3-phosphate + Triacylglycerol (16:0/18:1(11Z)/18:1(9Z)) (rxn35027)
- 1,2-Diacyl-sn-glycerol (1-hexadecanoyl,2-(9Z)-octadecenoyl, 16:0/18:1(9Z)) + 1-octadecanoyl,2-(9Z)-octadecenoyl-sn-glycerol 3-phosphate <=> 1-octadecanoyl-sn-glycerol 3-phosphate + Triacylglycerol (16:0/18:1(9Z)/18:1(9Z)) (rxn35036)
- 1,2-Diacyl-sn-glycerol (1-octadecanoyl,2-(9Z)-octadecenoyl, 18:0/18:1(9Z)) + 1-octadecanoyl,2-(9Z)-octadecenoyl-sn-glycerol 3-phosphate <=> 1-octadecanoyl-sn-glycerol 3-phosphate + Triacylglycerol (18:0/18:1(9Z)/18:1(9Z)) (rxn35045)
- 1,2-Diacyl-sn-glycerol (1,2-di-(11Z)-octadecenoyl, 18:1(11Z)/18:1(11Z)) + 1-octadecanoyl,2-(9Z)-octadecenoyl-sn-glycerol 3-phosphate <=> 1-octadecanoyl-sn-glycerol 3-phosphate + Triacylglycerol (18:1(11Z)/18:1(11Z)/18:1(9Z)) (rxn35054)
- 1,2-Diacyl-sn-glycerol (1-(11Z)-octadecenoyl,2-(9Z)-octadecenoyl, 18:1(11Z)/18:1(9Z)) + 1-octadecanoyl,2-(9Z)-octadecenoyl-sn-glycerol 3-phosphate <=> 1-octadecanoyl-sn-glycerol 3-phosphate + Triacylglycerol (18:1(11Z)/18:1(9Z)/18:1(9Z)) (rxn35063)
- 1,2-Diacyl-sn-glycerol (1-(9Z)-octadecenoyl,2-(11Z)-octadecenoyl, 18:1(9Z)/18:1(11Z)) + 1-octadecanoyl,2-(9Z)-octadecenoyl-sn-glycerol 3-phosphate <=> 1-octadecanoyl-sn-glycerol 3-phosphate + Triacylglycerol (18:1(9Z)/18:1(11Z)/18:1(9Z)) (rxn35072)
- 1,2-Diacyl-sn-glycerol (1,2-di-(9Z)-octadecenoyl, 18:1(9Z)/18:1(9Z)) + 1-octadecanoyl,2-(9Z)-octadecenoyl-sn-glycerol 3-phosphate <=> 1-octadecanoyl-sn-glycerol 3-phosphate + Triacylglycerol (18:1(9Z)/18:1(9Z)/18:1(9Z)) (rxn35081)
- H2O + 1-18:0-lysoPC => H+ + Choline + 1-octadecanoyl-sn-glycerol 3-phosphate (rxn50917)
- H2O + 1-octadecanoyl-2-(5Z,8Z,11Z,14Z-eicosatetraenoyl)-sn-glycero-3-phosphate => H+ + Arachidonate + 1-octadecanoyl-sn-glycerol 3-phosphate (rxn51177)
Consumed in:
- 2 H+ + Octadecanoyl-ACP + 1-octadecanoyl-sn-glycerol 3-phosphate <=> ACP + 1,2-dioctadecanoyl-sn-glycerol 3-phosphate (rxn08088, EC 2.3.1.51)
- H2O + 1-octadecanoyl-sn-glycerol 3-phosphate => H+ + Glycerol-3-phosphate + ocdca (rxn08801, EC 3.1.1.5)
- H+ + strcoa + 1-octadecanoyl-sn-glycerol 3-phosphate <=> CoA + 1,2-dioctadecanoyl-sn-glycerol 3-phosphate (rxn10213, EC 2.3.1.51)
- 1-octadecanoyl-sn-glycerol 3-phosphate + cis-octadec-9-enoyl-[acyl-carrier protein] ((9Z)-n-C18:1) <=> ACP + 1-octadecanoyl,2-(9Z)-octadecenoyl-sn-glycerol 3-phosphate (rxn34849)
- Oleoyl-CoA + 1-octadecanoyl-sn-glycerol 3-phosphate <=> CoA + 1-octadecanoyl,2-(9Z)-octadecenoyl-sn-glycerol 3-phosphate (rxn34858)
- strcoa + 1-octadecanoyl-sn-glycerol 3-phosphate <=> CoA + distearoyl phosphatidate (rxn37219, EC 2.3.1.51)
- H+ + Palmitoyl-ACP + 1-octadecanoyl-sn-glycerol 3-phosphate <=> ACP + 1-stearoyl-2-palmitoyl-sn-glycerol 3-phosphate (rxn40835)
- Acyl-[acyl-carrier protein] + 1-octadecanoyl-sn-glycerol 3-phosphate <=> ACP + 1-Stearoyl-L-Phosphatidate (rxn41206)
- H+ + Stearoyl-[acyl-carrier protein] + 1-octadecanoyl-sn-glycerol 3-phosphate <=> ACP + distearoyl phosphatidate (rxn41635)
- 2 H+ + 1-octadecanoyl-sn-glycerol 3-phosphate + Oleoyl-ACPs <=> ACP + 1-stearoyl-2-oleoyl-sn-glycerol 3-phosphate (rxn43809)
- H2O + 1-octadecanoyl-sn-glycerol 3-phosphate => Phosphate + 1-monostearin (rxn43998)
- Oleoyl-CoA + 1-octadecanoyl-sn-glycerol 3-phosphate <=> CoA + 1-stearoyl-2-oleoyl-sn-glycerol 3-phosphate (rxn50622)
- Arachidonyl-CoA + 1-octadecanoyl-sn-glycerol 3-phosphate <=> CoA + 1-octadecanoyl-2-(5Z,8Z,11Z,14Z-eicosatetraenoyl)-sn-glycero-3-phosphate (rxn51565)
- Linoleoyl-CoA + 1-octadecanoyl-sn-glycerol 3-phosphate <=> CoA + 1-18:0-2-18:2-phosphatidate (rxn53867)
- (4Z,7Z,10Z,13Z,16Z,19Z)-Docosahexaenoyl-CoA + 1-octadecanoyl-sn-glycerol 3-phosphate <=> CoA + 1-octadecanoyl-2-(4Z,7Z,10Z,13Z,16Z,19Z-docosahexaenoyl)-sn-glycero-3-phosphate (rxn53868)